Costatol
KEGG compound C17103

Properties
- Formula: C10H14BrCl3O
- Exact mass: 333.9294
- Mol weight: 336.48

Cross-references
- CAS: 63023-57-4
- PubChem: 96023576
- ChEBI: 80929
- KNApSAcK: C00010392
- J-GLOBAL: J18.050E
